Aard, Ar mouse PMID:27959439
GO-CAM causal activity model. Organism: Mus musculus.
Gene products: Aard, Ar

Activities:
1. activity of Ar [PMID 27959439]
   occurs in: Sertoli cell [PMID 27959439]
   is causally upstream of or within step 2 (gene expression) [PMID 27959439]
2. gene expression
   input: Aard [PMID 27959439]
3. activity of Aard [PMID 27959439]
   occurs in: Sertoli cell [PMID 27959439]
   is causally upstream of or within response to testosterone [PMID 27959439]
4. activity of Aard [PMID 27959439]
   occurs in: testis [PMID 27959439]
5. RNA polymerase II core promoter sequence-specific DNA binding, enabled by Ar [PMID 27959439]